Reaction: Luteolin <=> Eriodictyol
KEGG reaction R13069

Equation:
Luteolin <=> Eriodictyol

Compounds:
  Luteolin (C01514, C15H10O6)
  Eriodictyol (C05631, C15H12O6)

Substrate-product pairs:
  Luteolin / Eriodictyol (RC00717)

Pathways:
  Degradation of flavonoids (map00946)
  Metabolic pathways (map01100)

Modules:
  Flavone degradation, luteolin/apigenin => DHCA/phloretate (M00967)

Orthologs:
  flavone/flavonol reductase (flr, K26176)

Comment:
  flavone/flavonol reductase
  unclear reaction

References:
  Yang G et al. Discovery of an ene-reductase for initiating flavone and flavonol catabolism in gut bacteria. Nat Commun 12:790 (2021) PMID:33542233
